cyclopiazonic acid
Gallus gallus, Comparative Toxicogenomics Database, MeSH C000543

Effects on cell and tissue processes:
- cyclopiazonic acid results in increased cellular response to molecule of fungal origin, in Granulocytes (PMID 35508807)
- 3-(3-pyridinyl)-1-(4-pyridinyl)-2-propen-1-one inhibits the reaction [cyclopiazonic acid results in increased neutrophic extracellular trap formation], in Granulocytes (PMID 35508807)
- 4-(4-fluorophenyl)-2-(4-hydroxyphenyl)-5-(4-pyridyl)imidazole inhibits the reaction [cyclopiazonic acid results in increased neutrophic extracellular trap formation], in Granulocytes (PMID 35508807)
- AZD3965 inhibits the reaction [cyclopiazonic acid results in increased neutrophic extracellular trap formation], in Granulocytes (PMID 35508807)
- bromopyruvate inhibits the reaction [cyclopiazonic acid results in increased neutrophic extracellular trap formation], in Granulocytes (PMID 35508807)
- cyclopiazonic acid results in increased neutrophic extracellular trap formation, in Granulocytes (PMID 35508807)
- diphenyleneiodonium inhibits the reaction [cyclopiazonic acid results in increased neutrophic extracellular trap formation], in Granulocytes (PMID 35508807)
- NSC 23766 inhibits the reaction [cyclopiazonic acid results in increased neutrophic extracellular trap formation], in Granulocytes (PMID 35508807)
- Ritonavir inhibits the reaction [cyclopiazonic acid results in increased neutrophic extracellular trap formation], in Granulocytes (PMID 35508807)
- STF-31 inhibits the reaction [cyclopiazonic acid results in increased neutrophic extracellular trap formation], in Granulocytes (PMID 35508807)
- U 0126 inhibits the reaction [cyclopiazonic acid results in increased neutrophic extracellular trap formation], in Granulocytes (PMID 35508807)
- cyclopiazonic acid results in increased positive regulation of antifungal innate immune response, in Granulocytes (PMID 35508807)
- cyclopiazonic acid results in increased positive regulation of ERK1 and ERK2 cascade, in Granulocytes (PMID 35508807)
- cyclopiazonic acid results in increased positive regulation of p38MAPK cascade, in Granulocytes (PMID 35508807)
- cyclopiazonic acid results in increased positive regulation of reactive oxygen species biosynthetic process, in Granulocytes (PMID 35508807)
